Thiamine diphosphate biosynthesis in Synechococcus sp. (strain JA-2-3B'a(2-13)) (Cyanobacteria bacterium Yellowstone B-Prime)

Class: Cofactor biosynthesis

Member: Phosphomethylpyrimidine synthase, gene thiC (CYB_0278), UniProt Q2JPK6, EC 4.1.99.17
  5-amino-1-(5-phospho-beta-D-ribosyl)imidazole + S-adenosyl-L-methionine = 4-amino-2-methyl-5-(phosphooxymethyl)pyrimidine + CO + 5'-deoxyadenosine + formate + L-methionine + 3 H(+) [RHEA:24840]
  Cofactors: [4Fe-4S] cluster
  Function: Catalyzes the synthesis of the hydroxymethylpyrimidine phosphate (HMP-P) moiety of thiamine from aminoimidazole ribotide (AIR) in a radical S-adenosyl-L-methionine (SAM)-dependent reaction.
  Evidence for the pathway: by sequence model
